Pathway figure: SARS-CoV2 and mitochondria: the impact on cell fate
Paper: SARS-CoV2 and mitochondria: the impact on cell fate. Eleonora Madeddu, et al. Acta Biomed. 2022;93(2):e2022199. PMC9171887, F1
Automatic matches of the figure's words to Homo sapiens gene names (unchecked): ATF2, BCL2, MCL1

Caption: Panel A: Role of the pathway JNK (c- Jun kinase N-terminal) in the first stage of infection with SARS-CoV2: the protein is not explained response (UPR, in the figure); translocates transcription factors such as c- Jun and ATF2 into the nucleus and phosphorylates, dimers to form the activator protein 1 (AP-1) and thus induces the transcription of pro-apoptotic genes such as Bak and FasL; it migrates into the mitochondria where it activates the intrinsic pathway of apoptosis, acting on the Bcl2 family of proteins.Panel B: Role of the JNK pathway in the advanced stages of infection: emerges through the anti-apoptotic. The switching of this path towards an attitude conducive to cell survival occurs when the infection has become persistent, to use the cell as a source of new viral particles.
